Gluconeogenesis in Streptococcus pneumoniae (strain CGSP14)

Class: Carbohydrate biosynthesis

Member: Glucose-6-phosphate isomerase, gene pgi (SPCG_2037), UniProt B2IMZ0, EC 5.3.1.9
  alpha-D-glucose 6-phosphate = beta-D-fructose 6-phosphate [RHEA:11816]
  Location: Cytoplasm
  Function: Catalyzes the reversible isomerization of glucose-6-phosphate to fructose-6-phosphate.
  Evidence for the pathway: by sequence model
